A KEGG ortholog group

## Functional classification
* KEGG Orthology (KO) > Brite Hierarchies > Protein families: signaling and cellular processes > Cilium and associated proteins
* Cilium and associated proteins > Motile cilia and associated proteins > Sperm associated proteins

This ortholog is coiled-coil domain-containing protein 181.
KEGG ortholog K25625
Symbol: CCDC181

## Genes in model organisms
* Homo sapiens (human): CCDC181
* Mus musculus (house mouse): Ccdc181
* Rattus norvegicus (rat): Ccdc181
* Danio rerio (zebrafish): ccdc181

## References
* Schwarz T et al. Ccdc181 is a microtubule-binding protein that interacts with Hook1 in haploid male germ cells and localizes to the sperm tail and motile cilia. Eur J Cell Biol 96:276-288 (2017) doi:10.1016/j.ejcb.2017.02.003
